MRPL1 (Homo sapiens): relations recorded in Comparative Toxicogenomics Database
Pathway Commons computed the links between genes from records about chemicals. Many just mean that two genes share a chemical or a treatment in the cited papers.

MRPL1 has its state changed by AQP7 [PMID 11972053, 32406909]; AQP9 [PMID 11972053, 19341753, 32406909]; AS3MT [PMID 28537708, 32406909]; CTSL [PMID 23968587, 32406909]; GSTO1 [PMID 16930657, 32406909]; PNP [PMID 12928150, 19248796, 32406909]; SLCO1B1 [PMID 16479312, 32406909].
MRPL1 is affected by 2-methylcholine [PMID 21179406]; CGP 52608 [PMID 28238834]; FR900359 [PMID 37730182]; Lactic Acid [PMID 30851411]; aflatoxin M1 [PMID 30928695]; arsenite(3-) [PMID 32406909]; atrazine [PMID 22378314]; benzo[a]pyrene [PMID 27901495]; benzo[a]pyrene diol epoxide I [PMID 20382639]; bisphenol A [PMID 34186270]; copper(II) sulfate [PMID 19549813]; curcumin [PMID 17198877]; cylindrospermopsin [PMID 24921660]; dicrotophos [PMID 28302478]; formaldehyde [PMID 23649840]; gold molecular entity [PMID 34973136]; hydrogen peroxide [PMID 20044591]; ivermectin [PMID 32959892]; methylmercury chloride [PMID 28001369]; nickel sulfate [PMID 22714537]; paracetamol [PMID 25704631, 29067470]; perfluorooctanoic acid [PMID 26879310]; pinostrobin [PMID 37164308]; ribonucleotide; silicon dioxide [PMID 25895662].
MRPL1 is affected by sunitinib [PMID 31533062]; temozolomide [PMID 31758290]; testosterone [PMID 33359661]; thapsigargin [PMID 22378314]; thimerosal [PMID 27188386]; tunicamycin [PMID 22378314]; urethane [PMID 28818685]; valproic acid [PMID 23179753, 25979313]; vorinostat [PMID 27188386].
MRPL1 is in a complex with G3BP1; RORA.